Signed pathway graph from Reactome. Organism: Homo sapiens.

adenylosuccinate activates or gives rise to (+) AMP; Fumarate
AMP activates or gives rise to (+) ADP
ADP/ATP translocase dimer (generic) activates or gives rise to (+) ATP
AK1 activates or gives rise to (+) ADP
adenylosuccinate lyase tetramer activates or gives rise to (+) Fumarate
ADP activates or gives rise to (+) ADP; ATP
ATP activates or gives rise to (+) ADP; ATP

Genes (1): AK1

Pathway: ATP formation